A biochemical reaction

## Equation
ATP + D-Glucose 1-phosphate <=> Diphosphate + ADP-glucose

## Compounds
- ATP (C00002, C10H16N5O13P3)
- Diphosphate (C00013, H4P2O7)
- D-Glucose 1-phosphate (C00103, C6H13O9P)
- ADP-glucose (C00498, C16H25N5O15P2)

## Substrate-product pairs
- D-Glucose 1-phosphate / ADP-glucose (RC00002)

## Pathways
- Starch and sucrose metabolism (map00500)
- Amino sugar and nucleotide sugar metabolism (map00520)
- Metabolic pathways (map01100)
- Biosynthesis of secondary metabolites (map01110)
- Biosynthesis of nucleotide sugars (map01250)

## Modules
- Trehalose biosynthesis, D-glucose-1P => trehalose (M00565)
- Glycogen biosynthesis, glucose-1P => glycogen/starch (M00854)

The reaction described above: ATP:alpha-D-glucose-1-phosphate adenylyltransferase
KEGG reaction R00948

## Enzymes
- glucose-1-phosphate adenylyltransferase (EC 2.7.7.27)

## Orthologs
- glucose-1-phosphate adenylyltransferase (glgC, K00975): Arabidopsis APS2, APL2, APL4, APL3, APL1, ADG1; E. coli glgC

## Cross-references
- RHEA: 12123
